TTI2: pathway-derived functional interactions
Reactome functional interaction network. Organism: Homo sapiens.

- TTI2 is acted on by [expression control] EP300.